4-amino-4-deoxy-alpha-L-arabinose undecaprenyl phosphate biosynthesis in Escherichia coli (strain SMS-3-5 / SECEC)

Class: Glycolipid biosynthesis

Sub-pathway: 4-amino-4-deoxy-alpha-L-arabinose undecaprenyl phosphate from UDP-4-deoxy-4-formamido-beta-L-arabinose and undecaprenyl phosphate
Step 1 of 2: Undecaprenyl-phosphate 4-deoxy-4-formamido-L-arabinose transferase, gene arnC (EcSMS35_2408), UniProt B1LLK8, EC 2.4.2.53
  UDP-4-deoxy-4-formamido-beta-L-arabinose + di-trans,octa-cis-undecaprenyl phosphate = 4-deoxy-4-formamido-alpha-L-arabinopyranosyl di-trans,octa-cis-undecaprenyl phosphate + UDP [RHEA:27722]
  Location: Cell inner membrane; Multi-pass membrane protein
  Evidence for the pathway: by sequence model
Step 2 of 2: Probable 4-deoxy-4-formamido-L-arabinose-phosphoundecaprenol deformylase ArnD, gene arnD (EcSMS35_2410), UniProt B1LLL0, EC 3.5.1.n3
  4-deoxy-4-formamido-alpha-L-arabinopyranosyl di-trans,octa-cis-undecaprenyl phosphate + H2O = 4-amino-4-deoxy-alpha-L-arabinopyranosyl di-trans,octa-cis-undecaprenyl phosphate + formate [RHEA:27734]
  Evidence for the pathway: by sequence model
